Curated chemical-gene interactions, Comparative Toxicogenomics Database (part 2 of 2)
Organism: Rattus norvegicus

- N(6)-cyclohexyladenosine inhibits the reaction [[the compound affects glutamine metabolic process] which results in increased abundance of Glutamine], in Brain (PMID 36509115)
- the compound results in decreased glutathione biosynthetic process, in Brain (PMID 21945202)
- the compound results in decreased glutathione biosynthetic process, in Plasma (PMID 21945202)
- the compound results in decreased glutathione biosynthetic process, in Corpus Striatum (PMID 27206696)
- the compound results in decreased glutathione biosynthetic process, in Brain, Corpus Striatum (PMID 29753867)
- naringin inhibits the reaction [the compound results in decreased glutathione biosynthetic process], in Brain (PMID 21945202)
- naringin inhibits the reaction [the compound results in decreased glutathione biosynthetic process], in Plasma (PMID 21945202)
- thymoquinone analog inhibits the reaction [the compound results in decreased glutathione biosynthetic process], in Corpus Striatum (PMID 27206696)
- thymoquinone inhibits the reaction [the compound results in decreased glutathione biosynthetic process], in Corpus Striatum (PMID 27206696)
- Topiramate inhibits the reaction [the compound results in decreased glutathione biosynthetic process], in Brain, Corpus Striatum (PMID 29753867)
- the compound affects glutathione metabolic process, in Hippocampus (PMID 39326639)
- the compound affects glutathione metabolic process, in Corpus Striatum (PMID 39326639)
- [the compound affects glutathione metabolic process] which results in decreased abundance of Glutathione, in Hippocampus (PMID 39326639)
- [the compound affects glutathione metabolic process] which results in decreased abundance of Glutathione, in Corpus Striatum (PMID 39326639)
- saroglitazar inhibits the reaction [[the compound affects glutathione metabolic process] which results in decreased abundance of Glutathione], in Hippocampus (PMID 39326639)
- saroglitazar inhibits the reaction [[the compound affects glutathione metabolic process] which results in decreased abundance of Glutathione], in Corpus Striatum (PMID 39326639)
- the compound results in decreased glutathione peroxidase activity, in Plasma (PMID 21945202)
- the compound results in decreased glutathione peroxidase activity, in Brain (PMID 21945202)
- the compound results in decreased glutathione peroxidase activity, in Corpus Striatum (PMID 27206696, 37116597)
- Bezafibrate inhibits the reaction [the compound results in decreased glutathione peroxidase activity], in Corpus Striatum (PMID 37116597)
- naringin inhibits the reaction [the compound results in decreased glutathione peroxidase activity], in Plasma (PMID 21945202)
- naringin inhibits the reaction [the compound results in decreased glutathione peroxidase activity], in Brain (PMID 21945202)
- thymoquinone analog inhibits the reaction [the compound results in decreased glutathione peroxidase activity], in Corpus Striatum (PMID 27206696)
- thymoquinone inhibits the reaction [the compound results in decreased glutathione peroxidase activity], in Corpus Striatum (PMID 27206696)
- the compound results in decreased glutathione transferase activity, in Corpus Striatum (PMID 27206696, 37116597)
- thymoquinone analog inhibits the reaction [the compound results in decreased glutathione transferase activity], in Corpus Striatum (PMID 27206696)
- thymoquinone inhibits the reaction [the compound results in decreased glutathione transferase activity], in Corpus Striatum (PMID 27206696)
- the compound results in increased hydrogen peroxide biosynthetic process, in Brain (PMID 22871521)
- naringin inhibits the reaction [the compound results in increased hydrogen peroxide biosynthetic process], in Brain (PMID 22871521)
- the compound results in decreased L-ascorbic acid biosynthetic process, in Corpus Striatum (PMID 27206696)
- thymoquinone analog inhibits the reaction [the compound results in decreased L-ascorbic acid biosynthetic process], in Corpus Striatum (PMID 27206696)
- thymoquinone inhibits the reaction [the compound results in decreased L-ascorbic acid biosynthetic process], in Corpus Striatum (PMID 27206696)
- the compound results in increased leukocyte migration involved in inflammatory response, in Cerebral Cortex (PMID 39326639)
- saroglitazar inhibits the reaction [the compound results in increased leukocyte migration involved in inflammatory response], in Cerebral Cortex (PMID 39326639)
- the compound results in increased lipid catabolic process, in Brain (PMID 21945202)
- the compound results in increased lipid catabolic process, in Plasma (PMID 21945202)
- the compound results in increased lipid catabolic process, in Corpus Striatum (PMID 27206696)
- the compound results in increased lipid catabolic process, in Brain, Corpus Striatum (PMID 29753867)
- naringin inhibits the reaction [the compound results in increased lipid catabolic process], in Brain (PMID 21945202)
- naringin inhibits the reaction [the compound results in increased lipid catabolic process], in Plasma (PMID 21945202)
- thymoquinone analog inhibits the reaction [the compound results in increased lipid catabolic process], in Corpus Striatum (PMID 27206696)
- thymoquinone inhibits the reaction [the compound results in increased lipid catabolic process], in Corpus Striatum (PMID 27206696)
- Topiramate inhibits the reaction [the compound results in increased lipid catabolic process], in Brain, Corpus Striatum (PMID 29753867)
- the compound results in increased lipid oxidation, in Brain (PMID 25445565)
- the compound results in increased lipid oxidation, in Hippocampus (PMID 39326639)
- the compound results in increased lipid oxidation, in Corpus Striatum (PMID 39326639)
- [the compound results in increased lipid oxidation] which results in increased abundance of Malondialdehyde, in Hippocampus (PMID 39326639)
- [the compound results in increased lipid oxidation] which results in increased abundance of Malondialdehyde, in Corpus Striatum (PMID 39326639)
- saroglitazar inhibits the reaction [[the compound results in increased lipid oxidation] which results in increased abundance of Malondialdehyde], in Hippocampus (PMID 39326639)
- saroglitazar inhibits the reaction [[the compound results in increased lipid oxidation] which results in increased abundance of Malondialdehyde], in Corpus Striatum (PMID 39326639)
- trandolapril inhibits the reaction [the compound results in increased lipid oxidation], in Brain (PMID 25445565)
- the compound results in decreased locomotion involved in locomotory behavior (PMID 39326639)
- the compound results in decreased locomotory exploration behavior (PMID 29753867)
- Topiramate inhibits the reaction [the compound results in decreased locomotory exploration behavior] (PMID 29753867)
- the compound results in increased membrane lipid catabolic process, in Corpus Striatum (PMID 19476553)
- the compound results in increased membrane lipid catabolic process, in Corpus Striatum, Synaptosomes (PMID 15541418)
- the compound results in increased membrane lipid catabolic process, in Cerebral Cortex, Synaptosomes (PMID 15541418)
- Nicotine inhibits the reaction [the compound results in increased membrane lipid catabolic process], in Corpus Striatum, Synaptosomes (PMID 15541418)
- Nicotine inhibits the reaction [the compound results in increased membrane lipid catabolic process], in Cerebral Cortex, Synaptosomes (PMID 15541418)
- the compound results in decreased mitochondrial electron transport, cytochrome c to oxygen, in Brain (PMID 25445565)
- trandolapril inhibits the reaction [the compound results in decreased mitochondrial electron transport, cytochrome c to oxygen], in Brain (PMID 25445565)
- the compound results in decreased mitochondrial electron transport, NADH to ubiquinone, in Brain (PMID 25445565)
- trandolapril inhibits the reaction [the compound results in decreased mitochondrial electron transport, NADH to ubiquinone], in Brain (PMID 25445565)
- the compound results in decreased mitochondrial electron transport, succinate to ubiquinone, in Brain (PMID 25445565)
- trandolapril inhibits the reaction [the compound results in decreased mitochondrial electron transport, succinate to ubiquinone], in Brain (PMID 25445565)
- the compound affects motor behavior (PMID 36509115)
- N(6)-cyclohexyladenosine inhibits the reaction [the compound affects motor behavior] (PMID 36509115)
- the compound results in decreased NADH dehydrogenase (ubiquinone) activity, in Corpus Striatum, Mitochondria (PMID 37116597)
- Bezafibrate inhibits the reaction [the compound results in decreased NADH dehydrogenase (ubiquinone) activity], in Corpus Striatum, Mitochondria (PMID 37116597)
- the compound results in increased necrotic cell death, in Brain, Corpus Striatum, Neurons (PMID 29753867)
- Topiramate inhibits the reaction [the compound results in increased necrotic cell death], in Brain, Corpus Striatum, Neurons (PMID 29753867)
- the compound results in increased negative regulation of succinate dehydrogenase activity, in Corpus Striatum (PMID 38513929)
- methyllycaconitine inhibits the reaction [Tropisetron inhibits the reaction [the compound results in increased negative regulation of succinate dehydrogenase activity]], in Corpus Striatum (PMID 38513929)
- Tropisetron inhibits the reaction [the compound results in increased negative regulation of succinate dehydrogenase activity], in Corpus Striatum (PMID 38513929)
- the compound affects neuromuscular process controlling balance (PMID 36509115)
- N(6)-cyclohexyladenosine inhibits the reaction [the compound affects neuromuscular process controlling balance] (PMID 36509115)
- [GRIN2B protein results in increased susceptibility to the compound] which affects neuronal action potential, in Corpus Striatum, Neurons (PMID 16919272)
- the compound results in increased neuron apoptotic process, in Hippocampus (PMID 39326639)
- saroglitazar inhibits the reaction [the compound results in increased neuron apoptotic process], in Hippocampus (PMID 39326639)
- the compound results in increased nitric oxide biosynthetic process, in Corpus Striatum (PMID 27206696)
- thymoquinone analog inhibits the reaction [the compound results in increased nitric oxide biosynthetic process], in Corpus Striatum (PMID 27206696)
- thymoquinone inhibits the reaction [the compound results in increased nitric oxide biosynthetic process], in Corpus Striatum (PMID 27206696)
- the compound affects nitric oxide metabolic process, in Hippocampus (PMID 39326639)
- the compound affects nitric oxide metabolic process, in Corpus Striatum (PMID 39326639)
- [the compound affects nitric oxide metabolic process] which results in increased abundance of Nitrites, in Hippocampus (PMID 39326639)
- [the compound affects nitric oxide metabolic process] which results in increased abundance of Nitrites, in Corpus Striatum (PMID 39326639)
- saroglitazar inhibits the reaction [[the compound affects nitric oxide metabolic process] which results in increased abundance of Nitrites], in Corpus Striatum (PMID 39326639)
- the compound inhibits the reaction [[Oxygen deficiency co-treated with Blood Glucose deficiency] results in increased positive regulation of glutamate secretion], in Hippocampus (PMID 29045497)
- the compound inhibits the reaction [[Oxygen deficiency co-treated with Blood Glucose deficiency] results in increased positive regulation of glutamate secretion], in Frontal Lobe (PMID 29045497)
- the compound results in increased protein modification process, in Brain (PMID 21945202)
- the compound results in increased protein modification process, in Plasma (PMID 21945202)
- naringin inhibits the reaction [the compound results in increased protein modification process], in Brain (PMID 21945202)
- naringin inhibits the reaction [the compound results in increased protein modification process], in Plasma (PMID 21945202)
- the compound results in increased protein oxidation, in Corpus Striatum (PMID 27206696)
- thymoquinone analog inhibits the reaction [the compound results in increased protein oxidation], in Corpus Striatum (PMID 27206696)
- thymoquinone inhibits the reaction [the compound results in increased protein oxidation], in Corpus Striatum (PMID 27206696)
- the compound results in decreased regulation of mitochondrial membrane potential, in Neurons, Cell Line, Transformed (PMID 11080188)
- ursodoxicoltaurine inhibits the reaction [the compound results in decreased regulation of mitochondrial membrane potential], in Neurons, Cell Line, Transformed (PMID 11080188)
- the compound results in increased release of cytochrome c from mitochondria, in Brain (PMID 21945202)
- naringin inhibits the reaction [the compound results in increased release of cytochrome c from mitochondria], in Brain (PMID 21945202)
- the compound affects response to oxidative stress, in Brain (PMID 36509115)
- [the compound affects response to oxidative stress] which results in increased abundance of Malondialdehyde, in Corpus Striatum (PMID 38513929)
- the compound results in increased response to oxidative stress, in Corpus Striatum, Synaptosomes (PMID 15541418)
- the compound results in increased response to oxidative stress, in Cerebral Cortex, Synaptosomes (PMID 15541418)
- methyllycaconitine inhibits the reaction [Tropisetron inhibits the reaction [[the compound affects response to oxidative stress] which results in increased abundance of Malondialdehyde]], in Corpus Striatum (PMID 38513929)
- N(6)-cyclohexyladenosine inhibits the reaction [the compound affects response to oxidative stress], in Brain (PMID 36509115)
- Nicotine inhibits the reaction [the compound results in increased response to oxidative stress], in Corpus Striatum, Synaptosomes (PMID 15541418)
- Nicotine inhibits the reaction [the compound results in increased response to oxidative stress], in Cerebral Cortex, Synaptosomes (PMID 15541418)
- Tropisetron inhibits the reaction [[the compound affects response to oxidative stress] which results in increased abundance of Malondialdehyde], in Corpus Striatum (PMID 38513929)
- the compound results in decreased succinate dehydrogenase activity, in Corpus Striatum (PMID 27206696, 37116597)
- Bezafibrate inhibits the reaction [the compound results in decreased succinate dehydrogenase activity], in Corpus Striatum (PMID 37116597)
- thymoquinone analog inhibits the reaction [the compound results in decreased succinate dehydrogenase activity], in Corpus Striatum (PMID 27206696)
- thymoquinone inhibits the reaction [the compound results in decreased succinate dehydrogenase activity], in Corpus Striatum (PMID 27206696)
- the compound results in decreased succinate dehydrogenase (ubiquinone) activity, in Corpus Striatum, Mitochondria (PMID 37116597)
- Bezafibrate inhibits the reaction [the compound results in decreased succinate dehydrogenase (ubiquinone) activity], in Corpus Striatum, Mitochondria (PMID 37116597)
- the compound results in decreased superoxide dismutase activity, in Brain (PMID 21945202)
- the compound results in decreased superoxide dismutase activity, in Plasma (PMID 21945202)
- the compound results in decreased superoxide dismutase activity, in Corpus Striatum (PMID 27206696, 37116597, 39326639)
- the compound results in decreased superoxide dismutase activity, in Brain, Corpus Striatum (PMID 29753867)
- the compound results in decreased superoxide dismutase activity, in Hippocampus (PMID 39326639)
- Bezafibrate inhibits the reaction [the compound results in decreased superoxide dismutase activity], in Corpus Striatum (PMID 37116597)
- naringin inhibits the reaction [the compound results in decreased superoxide dismutase activity], in Brain (PMID 21945202)
- naringin inhibits the reaction [the compound results in decreased superoxide dismutase activity], in Plasma (PMID 21945202)
- saroglitazar inhibits the reaction [the compound results in decreased superoxide dismutase activity], in Corpus Striatum (PMID 39326639)
- saroglitazar inhibits the reaction [the compound results in decreased superoxide dismutase activity], in Hippocampus (PMID 39326639)
- thymoquinone analog inhibits the reaction [the compound results in decreased superoxide dismutase activity], in Corpus Striatum (PMID 27206696)
- thymoquinone inhibits the reaction [the compound results in decreased superoxide dismutase activity], in Corpus Striatum (PMID 27206696)
- Topiramate inhibits the reaction [the compound results in decreased superoxide dismutase activity], in Brain, Corpus Striatum (PMID 29753867)
- the compound affects visual learning (PMID 36509115)
- N(6)-cyclohexyladenosine inhibits the reaction [the compound affects visual learning] (PMID 36509115)
- the compound results in decreased vitamin E biosynthetic process, in Corpus Striatum (PMID 27206696)
- thymoquinone analog inhibits the reaction [the compound results in decreased vitamin E biosynthetic process], in Corpus Striatum (PMID 27206696)
- thymoquinone inhibits the reaction [the compound results in decreased vitamin E biosynthetic process], in Corpus Striatum (PMID 27206696)

Compound: 3-nitropropionic acid (MeSH C015392)
